Pathway figure: Regulation of Macrophage NO Production by H
Paper: The Immune Battle Against Helicobacter pylori Infection: NO Offense. Alain P. Gobert, et al. Trends Microbiol. ;24(5):366-376. PMC4841705, Figure 3
Automatic matches of the figure's words to Homo sapiens gene names (unchecked): HMOX1, ARG2, NOS2, SLC7A2

Caption: Regulation of Macrophage NO Production by H. pylori. The infection of murine macrophages by H. pylori results in the expression of Slc7a2, Odc, Arg2, Hmox-1 (the gene encoding HO-1), and Nos2 mRNA. L-arginine uptake is supported by SLC7A2, promotes NOS2 translation, and is required for NO production. ARG2 and H. pylori arginase RocF deplete intracellular and extracellular L-arginine, respectively, thus decreasing the synthesis of NOS2 and generation of NO. Spermine (Spm), which is synthesized through the ARG2-ODC pathway, inhibits SLC7A2-dependent L-arginine uptake and thus NOS2 translation and activity. Asymmetric dimethylarginine (ADMA) is generated during H. pylori infection and is a natural NOS2 inhibitor. Abbreviations: Put, Putrescine; Spd, Spermidine.
